Protein: ACTA1 (actin alpha 1, skeletal muscle)
Species: Homo sapiens
Database: PhosphoSitePlus regulatory sites
Protein type: Cell development/differentiation; Contractile; Cytoskeletal; Motility/polarity/chemotaxis
UniProt: P68133

Modified sites with a known effect (1):
- R256 monomethylation: VITIGNErFRCPETL | domain Actin | function: intracellular localization | process: transcription, induced | PMID 32997990
